Curated chemical-gene interactions, Comparative Toxicogenomics Database
Organism: Sebastiscus marmoratus

The compound results in increased expression of mRNA:
- ACACA, AR, ESR1, FABP4, FAS, NR1H3, PPARA, PPARB, PPARG, SCD (PMID 23202249)

Compound: paclobutrazol (MeSH C053370)
